Organism: Acinetobacter baylyi (strain ATCC 33305 / BD413 / ADP1)

Sub-pathway: 5-aminolevulinate from L-glutamyl-tRNA(Glu)
Step 1 of 2: Glutamyl-tRNA reductase, gene hemA (ACIAD2900), UniProt Q6F8J3, EC 1.2.1.70
  (S)-4-amino-5-oxopentanoate + tRNA(Glu) + NADP(+) = L-glutamyl-tRNA(Glu) + NADPH + H(+) [RHEA:12344]
  Evidence for the pathway: by sequence model
Step 2 of 2: Glutamate-1-semialdehyde 2,1-aminomutase, gene hemL (ACIAD1201), UniProt Q6FCY1, EC 5.4.3.8
  (S)-4-amino-5-oxopentanoate = 5-aminolevulinate [RHEA:14265]
  Cofactors: pyridoxal 5'-phosphate
  Location: Cytoplasm
  Evidence for the pathway: by sequence model

Sub-pathway: coproporphyrinogen-III from 5-aminolevulinate
Step 2 of 4: Porphobilinogen deaminase, gene hemC (ACIAD0286), UniProt Q6FFA9, EC 2.5.1.61
  4 porphobilinogen + H2O = hydroxymethylbilane + 4 NH4(+) [RHEA:13185]
  Cofactors: dipyrromethane
  Function: Tetrapolymerization of the monopyrrole PBG into the hydroxymethylbilane pre-uroporphyrinogen in several discrete steps.
  Evidence for the pathway: by sequence model
Step 4 of 4: Uroporphyrinogen decarboxylase, gene hemE (ACIAD2474), UniProt Q6F9M1, EC 4.1.1.37
  uroporphyrinogen III + 4 H(+) = coproporphyrinogen III + 4 CO2 [RHEA:19865]
  Location: Cytoplasm
  Evidence for the pathway: by sequence model

Pathway: protoporphyrin-IX biosynthesis (porphyrin-containing compound metabolism) in Acinetobacter baylyi (strain ATCC 33305 / BD413 / ADP1).
